Phosphatidylcholine Biosynthesis PC(13M5/9D5) (SMP0030308, PW031190)

Organism: Homo sapiens
Category: Metabolite Pathway / Metabolic

Summary:
Phosphatidylcholines (PC) are a class of phospholipids that incorporate a phosphocholine headgroup into a diacylglycerol backbone. They are the most abundant phospholipid in eukaryotic cell membranes and has both structural and signalling roles. In eukaryotes, there exist two phosphatidylcholine biosynthesis pathways: the Kennedy pathway and the methylation pathway. The Kennedy pathway begins with the direct phosphorylation of free choline into phosphocholine followed by conversion into CDP-choline and subsequently phosphatidylcholine. It is the major synthesis route in animals. The methylation pathway involves the 3 successive methylations of phosphatidylethanolamine to form phosphatidylcholine. The first reaction of the Kennedy pathway involves the cytosol-localized enzyme choline/ethanolamine kinase catalyzing the conversion of choline into phosphocholine. Second, choline-phosphate cytidylyltransferase, localized to the endoplasmic reticulum membrane, catalyzes the conversion of phosphocholine to CDP-choline. Last, choline/ethanolaminephosphotransferase catalyzes phosphatidylcholine biosynthesis from CDP-choline. It requires either magnesium or manganese ions as cofactors. A parallel Kennedy pathway forms phosphatidylethanolamine from ethanolamine - the only difference being a different enzyme, ethanolamine-phosphate cytidylyltransferase, catalyzing the second step. Phosphatidylethanolamine is also synthesized from phosphatidylserine in the mitochondrial membrane by phosphatidylserine decarboxylase. Phosphatidylethanolamine funnels into the methylation pathway in which phosphatidylethanolamine N-methyltransferase (PEMT) then catalyzes three sequential N-methylation steps to convert phosphatidylethanolamine to phosphatidylcholine. PEMT uses S-adenosyl-L-methionine as a methyl donor.

Proteins:
Phosphatidylethanolamine N-methyltransferase (PEMT, Q9UBM1); Phosphatidylserine decarboxylase proenzyme (PISD, Q9UG56); Ethanolamine-phosphate cytidylyltransferase (PCYT2, Q99447); Choline/ethanolaminephosphotransferase 1 (CEPT1, Q9Y6K0); Choline kinase alpha (CHKA, P35790); Choline-phosphate cytidylyltransferase A (PCYT1A, P49585)

Metabolites:
Adenosine diphosphate; Adenosine triphosphate; CDP-Choline; CDP-Ethanolamine; Carbon dioxide; Choline; Cytidine monophosphate; Cytidine triphosphate; DG(13M5/9D5/0:0); Ethanolamine; Hydrogen Ion; O-Phosphoethanolamine; PC(13M5/9D5); PE(13M5/9D5); PE-NMe(13M5/9D5); PE-NMe2(13M5/9D5); PS(13M5/9D5); Phosphorylcholine; Pyrophosphate; S-Adenosylhomocysteine; S-Adenosylmethionine

Reactions:
1. PS(13M5/9D5) => PE(13M5/9D5) + Carbon dioxide; enzyme: Phosphatidylserine decarboxylase proenzyme (PISD)
2. PE(13M5/9D5) + S-Adenosylmethionine => S-Adenosylhomocysteine + PE-NMe(13M5/9D5); enzyme: Phosphatidylethanolamine N-methyltransferase (PEMT)
3. PE-NMe(13M5/9D5) + S-Adenosylmethionine => S-Adenosylhomocysteine + PE-NMe2(13M5/9D5); enzyme: Phosphatidylethanolamine N-methyltransferase (PEMT); EC 2.1.1.71
4. PE-NMe2(13M5/9D5) + S-Adenosylmethionine => S-Adenosylhomocysteine + PC(13M5/9D5); enzyme: Phosphatidylethanolamine N-methyltransferase (PEMT); EC 2.1.1.71
5. Ethanolamine + Adenosine triphosphate => Adenosine diphosphate + Hydrogen Ion + O-Phosphoethanolamine; enzyme: Choline kinase alpha (CHKA); EC 2.7.1.82
6. Cytidine triphosphate + O-Phosphoethanolamine => CDP-Ethanolamine + Pyrophosphate; enzyme: Ethanolamine-phosphate cytidylyltransferase (PCYT2); EC 2.7.7.14
7. CDP-Ethanolamine + DG(13M5/9D5/0:0) => Cytidine monophosphate + PE(13M5/9D5); enzyme: Choline/ethanolaminephosphotransferase 1 (CEPT1)
8. Choline + Adenosine triphosphate => Adenosine diphosphate + Phosphorylcholine; enzyme: Choline kinase alpha (CHKA)
9. Cytidine triphosphate + Phosphorylcholine => CDP-Choline + Pyrophosphate; enzyme: Choline-phosphate cytidylyltransferase A (PCYT1A); EC 2.7.7.15
10. CDP-Choline + DG(13M5/9D5/0:0) => Cytidine monophosphate + Hydrogen Ion + PC(13M5/9D5); enzyme: Choline/ethanolaminephosphotransferase 1 (CEPT1)

References:
PMID 19915674, PMID 22791820, PMID 10893425, PMID 24387990, PMID 24387991, PMID 7918629, PMID 9083101, PMID 14702039